SNHG3 (Homo sapiens): relations recorded in Comparative Toxicogenomics Database
This database curates links between chemicals and genes. Its gene-to-gene pairs are inferred by rule, often only because both genes are linked to the same chemical, so the cited papers may not show a direct effect.

SNHG3 controls expression of COL3A1 [PMID 33522089]; FN1 [PMID 33522089]; MMP3 [PMID 33522089]; MMP9 [PMID 33522089].
SNHG3 is affected by 2,2',4,4'-Tetrabromodiphenyl ether [PMID 31173147]; DDT [PMID 25014179]; Vincristine [PMID 23649840]; acrolein [PMID 32699268]; alpha-pinene [PMID 32699268]; aristolochic acid A [PMID 33212167]; benzo[a]pyrene diol epoxide I [PMID 20382639]; bisphenol A [PMID 25047013, 36232920]; doxorubicin [PMID 29803840]; ethyl methanesulfonate [PMID 23649840]; formaldehyde [PMID 20655997, 23649840]; hydrogen peroxide [PMID 33522089]; leflunomide [PMID 28988120]; methyl methanesulfonate [PMID 23649840]; nickel atom [PMID 25583101]; ozone [PMID 32699268]; phorbol 13-acetate 12-myristate [PMID 31068361]; valproic acid [PMID 23179753, 25979313, 28001369]; volatile organic compound [PMID 32699268].